Organism: Homo sapiens

Regulation collected from pathway and interaction resources:
ACAT1 (Acetyl-CoA acetyltransferase, mitochondrial) inhibits [this gene product] [SIGNOR; PMID 34289383]
CCNA2+CDK2 complex inhibits [this gene product] [SIGNOR; PMID 34929314]
CDK2 (Cyclin-dependent kinase 2) acts on [this gene product] [SIGNOR; PMID 34929314]
FLT3 (Receptor-type tyrosine-protein kinase FLT3) inhibits [this gene product] [SIGNOR, iPTMnet; PMID 34289383]
GUCY1A2+GUCY1B2 complex inhibits [this gene product] [SIGNOR; PMID 34929314]
SIRT3 (NAD-dependent protein deacetylase sirtuin-3, mitochondrial) activates [this gene product] [SIGNOR; PMID 22416140]
SIRT5 (NAD-dependent protein deacylase sirtuin-5, mitochondrial) activates [this gene product] [SIGNOR; PMID 27113762]
SKP2 (S-phase kinase-associated protein 2) inhibits [this gene product] [SIGNOR; PMID 34929314]
hsa-miR-183 targets the mRNA of [this gene product] [miRTarBase; PMID 23263745]
Small molecules without a cited paper, each acts on [this gene product]: 117817422, 135565082, 216239, 23725625, 30323, 3062316, 451668, 49803313, 49806720, 49846579, 6253, 71657455, 89683805, 9444, 9829523 [CancerDrugsDB]
Phosphorylation at Tyr107 by FLT3 [SIGNOR; PMID 34289383]
Phosphorylation at Thr197 by CDK2 [SIGNOR; PMID 34929314]; CCNA2 [SIGNOR; PMID 34929314]
Acetylation at Lys413 by ACAT1 [SIGNOR; PMID 34289383]
Deacetylation at Lys413 by SIRT3 [SIGNOR; PMID 22416140]
Binding partners, no direction known: [this gene product] [DIP, HINT; PMID 23558173, 28132785, 28193778, 30131249, 32071674]

Intercellular roles and location: intracellular, receptor

Target: IDH2
Identifier: P48735
Protein name: Isocitrate dehydrogenase [NADP], mitochondrial